Selenocysteinyl-tRNA(Sec) biosynthesis in Mycolicibacterium vanbaalenii (strain DSM 7251 / JCM 13017 / BCRC 16820 / KCTC 9966 / NRRL B-24157 / PYR-1) (Mycobacterium vanbaalenii)

Class: Aminoacyl-tRNA biosynthesis

Sub-pathway: L-seryl-tRNA(Sec) from L-serine and tRNA(Sec)
Step 1 of 1: Serine--tRNA ligase, gene serS (Mvan_5659), UniProt A1TGX4, EC 6.1.1.11
  tRNA(Ser) + L-serine + ATP = L-seryl-tRNA(Ser) + AMP + diphosphate + H(+) [RHEA:12292]
  tRNA(Sec) + L-serine + ATP = L-seryl-tRNA(Sec) + AMP + diphosphate + H(+) [RHEA:42580]
  Location: Cytoplasm
  Evidence for the pathway: by sequence model
